Organism: Medicago truncatula (Barrel medic) (Medicago tribuloides)

Sub-pathway: S-adenosyl-L-methionine from L-methionine
Step 1 of 1: S-adenosylmethionine synthase, gene METK, UniProt A4PU48, EC 2.5.1.6
  L-methionine + ATP + H2O = S-adenosyl-L-methionine + phosphate + diphosphate [RHEA:21080]
  Cofactors: Mn(2+), Mg(2+), Co(2+), K(+)
  Location: Cytoplasm
  Evidence for the pathway: by similarity

Pathway: S-adenosyl-L-methionine biosynthesis (amino-acid biosynthesis) in Medicago truncatula (Barrel medic) (Medicago tribuloides).
